Possible Homo sapiens genes, matched automatically to the figure's text: SPARC, TNC, ILK, RHO, LEF1

Caption: Summarized the signaling mechanisms of various matricellular proteins contributing to cancer progression. ANGPTL4 binds to both integrins and ECM to promote tumor survival, tumor invasion and modulate the availability of ECM. (a) ANGPTL4 interacting with integrin activates Rac1 and NADPH oxidase, which generate high level of O2−. This will further activating the Src machinery and stimulates its downstream PI3K/PKB mediated survival pathway. (b) ANGPTL4 interacting with integrin also activates FAK-src-PAK1 signaling and PKC/14-3-3 mediated pathway which modulate cell migration via integrin internalization. (c) ANGPTL4 binds specific matrix proteins and delays their degradation by proteases. However, this association does not interfere with integrin-matrix protein recognition unlike TNC. (d) TNC can compete with fibronectin to bind integrin α5β1 coreceptor, syndecan-4, which blocks the activation of promigratory FAK/RhoA/ROCK signaling pathway. (e) TNC can activate Wnt signaling by downregulating the soluble inhibitor DKK-1, thus resulted in nuclear localization of β-catenin. Nuclear β-catenin interacts with TCF/LEF to promote the expression of genes contributing to tumor formation, survival, and metastasis. OPN can interact with several (f) integrins and also (g) CD44 family of receptors. These complexes are able to mediate tumor cell survival through PI3k/PKB pathway activation and motility for detachment or invasion of tumor cell through the activation of AP-1-dependent gene expression via the MEK/Erk pathway. (h) Certain domains of TSP1 (such as NoC1) can bind directly to integrins to activate signaling proteins such as Erk1/2 and paxillin which modulates tumor formation. (i) TSP1 binding to CD36 activates Fyn and p38 MAPK pathway which is essential for the suppression of tumor growth. (j) TSP1 can also bind CD47, to modulate sGC and cGMP-dependent protein kinase, thus inhibiting the NO signaling necessary for angiogenesis. (k) TSP-1 association with CD47 or direct competitive binding of TSP1 to VEGF can inhibit VEGFR2 signaling. VEGFR2 activates the PI3K/PKB pathway which leads to activation of eNOS/NO signaling. Simultaneously, VEGFR2 can also signal through PLCγ, which further increases AMPK-mediated eNOS phosphorylation and NO production. eNOS/NO signaling regulate downstream targets that increase endothelial cell proliferation, migration, survival, and permeability. (l) TSP1 can activate TGFβ/smad pathway to inhibit tumor cell proliferation and induce apoptosis. (m) SPARC binds integrin, inducing ILK/FAK/PKB activation to increase cell migration. (n) Cyr61 can promote tumor cell proliferation and survival through the activation of integrin mediated signaling pathway either by direct binding with integrin or integrin-syndecan4. The downstream intracellular events may be mediated through the FAK/PI3K/PKB signaling pathway, resulting in either activation of the NF-κB survival pathway or phosphorylation of GSK3β and nuclear translocation of β-catenin for cell proliferation. (o) Cyr61 allows protein degradation of E-cadherin leading to β-catenin translocation.
Paper: Matricellular Proteins: A Sticky Affair with Cancers. Han Chung Chong, et al. J Oncol. 2012;2012:351089. PMC3306981, F1
Pathway figure: Summarized the signaling mechanisms of various matricellular proteins contributing to cancer progression
